geranyl acetate biosynthesis (MetaCyc pathway; reactions matched in BKMS-react)

1. geraniol + acetyl-CoA = CoA + geranyl acetate
   enzyme: alcohol O-acetyltransferase (EC 2.3.1.84) [Saccharomyces cerevisiae S288C ATF1, ATF2, EEB1, EHT1]
   note: natural substrates
   ids: MetaCyc RXN-9192; BRENDA BS388747
2. geranyl acetate + H2O = geraniol + acetate
   enzyme:  (EC 3.1.1); carboxylesterase (EC 3.1.1.1) [Homo sapiens CES1, CES2, CES3, CES5A, OVCA2; Mus musculus Ces1c, Ces1d, Ces1e, Ces1f, Ces1, Ces3a, Ces3b, Ces5a, Ovca2; Escherichia coli K-12 frsA; Arabidopsis thaliana CXE11, CXE12, CXE13, CXE16, CXE17, CXE18, CXE1, CXE20, CXE2, CXE3, CXE4, CXE5; Bacillus subtilis subsp. subtilis str. 168 est, nap, ybfK]; acetylesterase (EC 3.1.1.6) [Homo sapiens AADAC, ABHD2, CEL; Mus musculus Aadac, Abhd2, Cel]; feruloyl esterase (EC 3.1.1.73)
   note: natural substrates
   ids: MetaCyc RXN-9194; BRENDA BS364352
Gene names in square brackets are Swiss-Prot proteins with that EC number.